Reduction: reactions of human microbiome metabolites

Source: MiMeDB, the Microbial Metabolites Database

Reactions (main precursor => main product):
BPG => Lactaldehyde; enzyme: 2,5-diketo-D-gluconic acid reductase B; found in 1 microbe, among them Escherichia coli; source PathBank
BPG => Hydroxyacetone; enzyme: 2,5-diketo-D-gluconic acid reductase B; found in 2 microbes, among them Escherichia coli; source PathBank
Hydrogen Ion => NADP; enzyme: Thioredoxin reductase; found in 1 microbe, among them Escherichia coli; source PathBank
dTDP-4-dehydro-beta-L-rhamnose => dTDP-beta-L-rhamnose; enzyme: dTDP-4-dehydrorhamnose reductase; found in 1 microbe, among them Escherichia coli; source PathBank
NAD => Glycolaldehyde; enzyme: Lactaldehyde reductase; found in 1 microbe, among them Escherichia coli; source PathBank
dTDP-4-dehydro-beta-L-rhamnose => TDP-Rhamnose; enzyme: dTDP-4-dehydrorhamnose reductase; found in 1 microbe, among them Escherichia coli; source PathBank
L-Glutamic acid 5-phosphate => L-Glutamic-gamma-semialdehyde; enzyme: Gamma-glutamyl phosphate reductase; found in 1 microbe; source PathBank
1-Pyrroline-5-carboxylic acid => L-Proline; enzyme: Pyrroline-5-carboxylate reductase; found in 1 microbe
3-Oxooctadecanoyl-CoA => (3R)-3-hydroxy-stearoyl-CoA; enzyme: 3-oxoacyl-[acyl-carrier-protein] reductase; found in 1 microbe; source PathBank
(2E)-Octadecenoyl-CoA => Stearoyl-CoA; enzyme: Enoyl-[acyl-carrier-protein] reductase, mitochondrial; found in 1 microbe; source PathBank
3-oxoicosanoyl-CoA => (3R)-3-hydroxy-arachidoyl-CoA; enzyme: 3-oxoacyl-[acyl-carrier-protein] reductase; found in 1 microbe; source PathBank
(2E)-eicosenoyl-CoA => Eicosanoyl-CoA; enzyme: Enoyl-[acyl-carrier-protein] reductase, mitochondrial; found in 1 microbe; source PathBank
3-oxodocosanoyl-CoA => (3R)-3-hydroxy-docosanoyl-CoA; enzyme: 3-oxoacyl-[acyl-carrier-protein] reductase; found in 1 microbe; source PathBank
trans-docos-2-enoyl-CoA => Docosanoyl-CoA; enzyme: Enoyl-[acyl-carrier-protein] reductase, mitochondrial; found in 1 microbe; source PathBank
3-oxotetracosanoyl-CoA => (3R)-hydroxytetracosanoyl-CoA; enzyme: 3-oxoacyl-[acyl-carrier-protein] reductase; found in 1 microbe
(2E)-lignocerenoyl-CoA => Tetracosanoyl-CoA; enzyme: Enoyl-[acyl-carrier-protein] reductase, mitochondrial; found in 1 microbe; source PathBank
3-oxohexacosanoyl-CoA => (3R)-hydroxyhexacosanoyl-CoA; enzyme: 3-oxoacyl-[acyl-carrier-protein] reductase; found in 1 microbe, among them Saccharomyces cerevisiae; source PathBank
(2E)-cerotenoyl-CoA => hexacosanoyl-CoA; enzyme: Enoyl-[acyl-carrier-protein] reductase, mitochondrial; found in 1 microbe; source PathBank
3-Dehydrosphinganine => Sphinganine; enzyme: 3-ketodihydrosphingosine reductase TSC10; found in 1 microbe; source PathBank
3-oxoicosanoyl-CoA => (3R)-3-hydroxy-arachidoyl-CoA; enzyme: 3-oxoacyl-[acyl-carrier-protein] reductase; found in 1 microbe
1-oleoyl-2-lyso-glycerone phosphate => 1-oleyl-2-lyso-phosphatidate; enzyme: NADPH-dependent 1-acyldihydroxyacetone phosphate reductase; found in 1 microbe; source PathBank
7,8-dihydrofolate monoglutamate => Tetrahydrofolic acid; enzyme: Dihydrofolate reductase; found in 1 microbe; source PathBank
Aminoadipic acid => Adenosine monophosphate; enzyme: L-2-aminoadipate reductase; found in 1 microbe, among them Saccharomyces cerevisiae; source PathBank
Hydrogen Ion => Allysine; enzyme: L-2-aminoadipate reductase; found in 1 microbe, among them Saccharomyces cerevisiae; source PathBank
D-Xylitol => D-Xylulose; enzyme: D-xylulose reductase; found in 1 microbe; source PathBank
D-Xylose => D-Xylitol; enzyme: NADPH-dependent aldose reductase GRE3; found in 1 microbe; source PathBank
2,5-Diamino-6-(1-D-ribosylamino)pyrimidin-4(3H)-one 5'-phosphate => 2,5-Diamino-6-(1-D-ribitylamino)pyrimidin-4(3H)-one 5'-phosphate; enzyme: 2,5-diamino-6-ribosylamino-4(3H)-pyrimidinone 5'-phosphate reductase; found in 1 microbe; source PathBank
Lactaldehyde => BPG; enzyme: NADPH-dependent methylglyoxal reductase GRE2; found in 1 microbe
2-Dehydropantoate => (R)-Pantoate; enzyme: 2-dehydropantoate 2-reductase; found in 1 microbe; source PathBank
Dihydrofolic acid => Folic acid; enzyme: Dihydrofolate reductase; found in 1 microbe; source PathBank
Dihydrofolic acid => Tetrahydrofolic acid; enzyme: Dihydrofolate reductase; found in 1 microbe; source PathBank
Folic acid => Tetrahydrofolic acid; enzyme: Dihydrofolate reductase; found in 1 microbe
CDP => dCDP; enzyme: Ribonucleoside-diphosphate reductase large chain 1; found in 1 microbe; source PathBank
Uridine 5'-diphosphate => dUDP; enzyme: Ribonucleoside-diphosphate reductase large chain 1; found in 1 microbe; source PathBank
(S)-2-Acetolactate => (R)-2,3-Dihydroxy-isovalerate; enzyme: 2-dehydropantoate 2-reductase; found in 1 microbe; source PathBank
2-Aceto-2-hydroxy-butyrate => (R) 2,3-Dihydroxy-3-methylvalerate; enzyme: 2-dehydropantoate 2-reductase; found in 1 microbe; source PathBank
Methylselenic acid => methylselenol; enzyme: Thioredoxin reductase 1; found in 1 microbe; source PathBank
4,4-Dimethylcholesta-8,14,24-trienol => 14-demethyllanosterol; enzyme: Delta(14)-sterol reductase ERG24; found in 1 microbe
3-Keto-4-methylzymosterol => 4alpha-methylzymosterol; enzyme: 3-keto-steroid reductase ERG27; found in 1 microbe; source PathBank
3-Hydroxy-3-methylglutaryl-CoA => Mevalonic acid; enzyme: 3-hydroxy-3-methylglutaryl-coenzyme A reductase 1; found in 1 microbe; source PathBank
3-Keto-4-methylzymosterol => 4alpha-methylzymosterol; enzyme: 3-keto-steroid reductase ERG27; found in 1 microbe
zymosterol intermediate 2 => zymosterol; enzyme: 3-keto-steroid reductase ERG27; found in 1 microbe
ergosta-5,7,22,24(28)-tetraen-3beta-ol => Ergosterol; enzyme: Delta(24(24(1)))-sterol reductase ERG4; found in 1 microbe; source PathBank
Phosphoadenosine phosphosulfate => Adenosine 3',5'-diphosphate; enzyme: Phosphoadenosine phosphosulfate reductase; found in 1 microbe; source PathBank
Sulfite => Hydrogen sulfide; enzyme: Sulfite reductase [NADPH] subunit beta; found in 1 microbe; source PathBank
1-palmitoylglycerone 3-phosphate => 1-hexadecanoyl-sn-glycerol 3-phosphate; enzyme: NADPH-dependent 1-acyldihydroxyacetone phosphate reductase; found in 1 microbe; source PathBank
Glycerol 3-phosphate => 1-palmitoylglycerone 3-phosphate; enzyme: NADPH-dependent 1-acyldihydroxyacetone phosphate reductase; found in 1 microbe; source PathBank
Hydrogen Ion => NAD; enzyme: Enoyl-[acyl-carrier-protein] reductase [NADH]; found in 7 microbes, among them Mycobacterium avium, Mycobacterium bovis, Escherichia coli, Mycobacterium smegmatis, Bacillus subtilis, Mycobacterium tuberculosis; source RHEA
Iron(3+) => Hydrogen Ion; enzyme: Ubiquinol-cytochrome c reductase iron-sulfur subunit; found in 38 microbes, among them Rhodobacter capsulatus, Allochromatium vinosum, Mycobacterium leprae, Paracoccus denitrificans, Rhodospirillum rubrum, Bradyrhizobium japonicum, Mycobacterium bovis, Blastochloris viridis, Mycobacterium tuberculosis, Rhodobacter sphaeroides, Rickettsia bellii, Rickettsia felis, Rickettsia typhi, Corynebacterium diphtheriae, Corynebacterium glutamicum, Corynebacterium efficiens, Rickettsia conorii, Streptomyces coelicolor, Rickettsia prowazekii, Streptomyces lividans, Schizosaccharomyces pombe, Saccharomyces cerevisiae, Neurospora crassa, Kluyveromyces lactis; source RHEA
L-Cystine => L-Cysteine; enzyme: Phosphoadenosine 5'-phosphosulfate reductase; found in 99 microbes, among them Escherichia coli, Yersinia enterocolitica, Enterobacter sp. 638, Vibrio cholerae, Klebsiella pneumoniae, pseudotuberculosis, Cronobacter sakazakii, Vibrio campbellii, Citrobacter koseri, Serratia proteamaculans, Salmonella enterica, Xanthomonas campestris, Xylella fastidiosa, Synechococcus sp. PCC 7002, Xanthomonas oryzae, Shigella boydii, tasmaniensis, Proteus mirabilis, Alteromonas mediterranea, Vibrio fischeri, Aliivibrio salmonicida, Escherichia fergusonii, Vibrio splendidus, Buchnera aphidicola, Pectobacterium carotovorum, Thiocapsa roseopersicina, Synechocystis sp. PCC 6803, Alkalilimnicola ehrlichii, Shigella flexneri, Baumannia cicadellinicola, Sodalis glossinidius, Shigella dysenteriae, Shigella sonnei, Synechococcus elongatus, Zymomonas mobilis, Pectobacterium atrosepticum, Photobacterium profundum, Photorhabdus luminescens, Vibrio vulnificus, Gloeobacter violaceus, Vibrio parahaemolyticus, Shewanella oneidensis, Xanthomonas citri, Saccharomyces cerevisiae, Aspergillus nidulans, Schizosaccharomyces pombe; source RHEA
Acetyl phosphate => Betaine; enzyme: Glycine/sarcosine/betaine reductase complex component A; found in 17 microbes, among them Alkaliphilus metalliredigens, Clostridium botulinum, Peptoclostridium acidaminophilum, Clostridium sticklandii, Carboxydothermus hydrogenoformans, Symbiobacterium thermophilum, Photobacterium profundum, Treponema denticola; source RHEA
NADP(+) => Hydrogen Ion; enzyme: Probable 2,4-dienoyl-CoA reductase [(2E)-enoyl-CoA-producing]; found in 2 microbes, among them Bacillus subtilis, Escherichia coli; source RHEA
Acetyl phosphate => L-Cysteine; enzyme: Glycine/sarcosine/betaine reductase complex component A; found in 22 microbes, among them Alkaliphilus metalliredigens, Clostridium botulinum, Peptoclostridium acidaminophilum, Clostridium sticklandii, Carboxydothermus hydrogenoformans, Symbiobacterium thermophilum, Photobacterium profundum, Treponema denticola; source RHEA
(S)-4-Amino-5-oxopentanoate => Hydrogen Ion; enzyme: Glutamyl-tRNA reductase; found in 572 microbes, among them Methanosaeta thermophila, Cenarchaeum symbiosum, Pyrobaculum islandicum, Hyperthermus butylicus, labreanum, marisnigri, Pyrobaculum calidifontis, Methanococcus maripaludis, Pyrobaculum arsenaticum, Metallosphaera sedula, Methanobrevibacter smithii, Methanococcus vannielii, Methanococcus aeolicus, Methanoregula boonei, Ignicoccus hospitalis, Caldivirga maquilingensis, Halobacterium salinarum, Thermoproteus neutrophilus, Sulfolobus islandicus, Methanothermobacter thermautotrophicus, Archaeoglobus fulgidus, Methanothermobacter marburgensis, Methanocella arvoryzae, Methanococcoides burtonii, Haloquadratum walsbyi, Methanospirillum hungatei, Methanosphaera stadtmanae, Natronomonas pharaonis, Methanosarcina barkeri, Sulfolobus acidocaldarius, Haloarcula marismortui, Methanocaldococcus jannaschii, Picrophilus torridus, Methanosarcina mazei, Methanosarcina acetivorans, Pyrobaculum aerophilum, Sulfolobus tokodaii, Thermoplasma volcanium, Sulfolobus solfataricus, Thermoplasma acidophilum, Methanopyrus kandleri, Aeropyrum pernix, Listeria welshimeri, Arthrobacter sp. FB24, Burkholderia cenocepacia, Aeromonas hydrophila, Shewanella sp. ANA-3, Magnetococcus marinus, Syntrophobacter fumaroxidans, Acidothermus cellulolyticus, Gramella forsetii, Mycobacterium ulcerans, Clostridium novyi, Francisella tularensis, Mycobacterium avium, Mycobacterium smegmatis, Bacillus thuringiensis, Campylobacter fetus, Escherichia coli, Pelobacter carbinolicus, Candidatus Ruthia magnifica, Chlorobium phaeobacteroides, Yersinia enterocolitica, Azoarcus sp. BH72, Mycobacterium bovis, Neisseria meningitidis, Arthrobacter aurescens, Shewanella sp. W3-18-1, Shewanella amazonensis, Nocardioides sp. JS614, Psychromonas ingrahamii, Mycobacterium vanbaalenii, Acidovorax citrulli, Marinobacter nauticus, Mycobacterium sp. KMS, Burkholderia mallei, Desulfovibrio vulgaris, Polaromonas naphthalenivorans, Campylobacter jejuni, Acidovorax sp. JS42, Verminephrobacter eiseniae, Halorhodospira halophila, Prochlorococcus marinus, Methylibium petroleiphilum, Streptococcus salivarius, Shewanella baltica, Clostridium thermocellum, Acinetobacter baumannii, Actinobacillus pleuropneumoniae, Burkholderia pseudomallei, Mycobacterium sp. JLS, Shewanella loihica, Saccharopolyspora erythraea, Herminiimonas arsenicoxydans, thermodenitrificans, Desulfotomaculum reducens, Burkholderia vietnamiensis, Corynebacterium glutamicum, Chlorobium phaeovibrioides, Aeromonas salmonicida, Polynucleobacter necessarius, Mycobacterium gilvum, Yersinia pestis, Stutzerimonas stutzeri, Enterobacter sp. 638, Salinispora tropica, Caldicellulosiruptor saccharolyticus, mendocina, Shewanella putrefaciens, Clavibacter michiganensis, Candidatus Vesicomyosocius okutanii, Pelotomaculum thermopropionicum, Dichelobacter nodosus, Vibrio cholerae, Flavobacterium johnsoniae, Geobacter uraniireducens, Synechococcus sp. WH 7803, Synechococcus sp. RCC307, Legionella pneumophila, Staphylococcus aureus, Clostridium kluyveri, Mycobacterium tuberculosis, Roseiflexus sp. RS-1, Limosilactobacillus reuteri, Pseudomonas putida, Psychrobacter sp. PRwf-1, Flavobacterium psychrophilum, Thermosipho melanesiensis, beijerinckii, Nitratiruptor sp. SB155-2, Sulfurovum sp. NBC37-1, Janthinobacterium sp. Marseille, Klebsiella pneumoniae, Alkaliphilus metalliredigens, Pseudomonas aeruginosa, Actinobacillus succinogenes, Marinomonas sp. MWYL1, Kineococcus radiotolerans, pseudotuberculosis, Bacillus cytotoxicus, Campylobacter curvus, Anaeromyxobacter sp. Fw109-5, Campylobacter hominis, Cronobacter sakazakii, Vibrio campbellii, Roseiflexus castenholzii; source RHEA
L-Cystine => L-Cysteine; enzyme: Probable adenosylcobalamin-dependent ribonucleoside-triphosphate reductase; found in 12 microbes, among them Nitratiruptor sp. SB155-2, Lactobacillus helveticus, Lactobacillus casei, brevis, Lactobacillus gasseri, Lactobacillus delbrueckii, Lactobacillus acidophilus, Mycobacterium virus, Mycobacterium virus L5; source RHEA
5-Aminopentanoic acid => L-Cysteine; enzyme: D-proline reductase proprotein PrdA; found in 2 microbes, among them Clostridium sticklandii; source RHEA
NAD => Hydrogen Ion; enzyme: NADPH-dependent aldose reductase GRE3; found in 3 microbes, among them Saccharomyces cerevisiae, Trichoderma reesei, Encephalitozoon cuniculi; source RHEA
NADP(+) => Hydrogen Ion; enzyme: NADPH-dependent aldose reductase GRE3; found in 3 microbes, among them Saccharomyces cerevisiae, Trichoderma reesei, Encephalitozoon cuniculi; source RHEA
Acetyl phosphate => L-Cysteine; enzyme: Glycine/sarcosine/betaine reductase complex component A; found in 17 microbes, among them Alkaliphilus metalliredigens, Clostridium botulinum, Peptoclostridium acidaminophilum, Clostridium sticklandii, Carboxydothermus hydrogenoformans, Symbiobacterium thermophilum, Photobacterium profundum, Treponema denticola; source RHEA
Selenite => Selenate; enzyme: Selenate reductase subunit gamma; found in 3 microbes; source RHEA
L-Methionine => L-Cysteine; enzyme: Peptide methionine sulfoxide reductase MsrA; found in 308 microbes, among them marisnigri, Methanococcus maripaludis, Halobacterium salinarum, Methanothermobacter thermautotrophicus, Methanococcoides burtonii, Haloquadratum walsbyi, Methanospirillum hungatei, Natronomonas pharaonis, Sulfolobus acidocaldarius, Picrophilus torridus, Methanosarcina mazei, Methanosarcina acetivorans, Sulfolobus solfataricus, Listeria welshimeri, Arthrobacter sp. FB24, Mycobacterium ulcerans, Candidatus Ruthia magnifica, Yersinia enterocolitica, Mycobacterium bovis, Arthrobacter aurescens, Mycobacterium vanbaalenii, Mycobacterium sp. KMS, Campylobacter jejuni, Streptococcus pyogenes, Acinetobacter baumannii, Mycobacterium sp. JLS, Corynebacterium glutamicum, Polynucleobacter necessarius, Mycobacterium gilvum, Yersinia pestis, Enterobacter sp. 638, Salinispora tropica, mendocina, Clavibacter michiganensis, Candidatus Vesicomyosocius okutanii, Vibrio cholerae, Clostridium botulinum, Mycobacterium tuberculosis, Limosilactobacillus reuteri, Brucella ovis, Psychrobacter sp. PRwf-1, Nitratiruptor sp. SB155-2, Alkaliphilus metalliredigens, Ochrobactrum anthropi, pseudotuberculosis, Cronobacter sakazakii, amyloliquefaciens, Escherichia coli, Bacillus pumilus, Serratia proteamaculans, Azorhizobium caulinodans, Frankia sp. EAN1pec, Salinispora arenicola, Lachnoclostridium phytofermentans, Brucella canis, Salmonella enterica, Brucella suis, Pseudomonas putida, Xanthomonas campestris, Xylella fastidiosa, Methylobacterium sp. 4-46, Ureaplasma parvum, Streptomyces griseus, Mycobacterium marinum, Brucella abortus, Xanthomonas oryzae, Shigella boydii, tasmaniensis, Mycoplasma arthritidis, Streptococcus equi, Klebsiella pneumoniae, Ureaplasma urealyticum, Rhodospirillum centenum, Cyanothece sp. PCC 8801, Escherichia fergusonii, Pseudomonas aeruginosa, Listeria monocytogenes, Arthrobacter chlorophenolicus, Methylobacterium nodulans, Mycobacterium leprae, Streptococcus uberis, Nautilia profundicola, Brucella melitensis, Azotobacter vinelandii, Acidobacterium capsulatum, Corynebacterium kroppenstedtii5, Pectobacterium carotovorum, Helicobacter pylori, Pseudomonas fluorescens, Treponema pallidum, Staphylococcus aureus, Streptococcus pneumoniae, Shigella flexneri, Neisseria gonorrhoeae, Haemophilus influenzae, Mycoplasma genitalium, Bacillus subtilis, Synechocystis sp. PCC 6803, Mycoplasma pneumoniae, Enterococcus faecalis; source RHEA
NADP(+) => Hydrogen Ion; enzyme: Very-long-chain enoyl-CoA reductase; found in 1 microbe, among them Saccharomyces cerevisiae; source RHEA
Hydrogen Ion => NADP(+); enzyme: Very-long-chain enoyl-CoA reductase; found in 1 microbe, among them Saccharomyces cerevisiae; source RHEA
CoA => Hydrogen Ion; enzyme: Long-chain acyl-protein thioester reductase; found in 7 microbes, among them Vibrio harveyi, Aliivibrio fischeri, Photobacterium phosphoreum, Photorhabdus luminescens, Photobacterium leiognathi; source RHEA
chlorate => chlorite; enzyme: Chlorate reductase subunit alpha; found in 2 microbes; source RHEA
di-mu-Sulfido-diiron(1+) => di-mu-Sulfido-diiron(2+); enzyme: Toluene 1,2-dioxygenase system ferredoxin--NAD(+) reductase component; found in 41 microbes, among them Pseudomonas putida, Xanthobacter autotrophicus, Escherichia coli, Sphingomonas sp., Cupriavidus sp. PS12, Ralstonia sp., Acinetobacter sp. ADP1, Streptomyces griseus, Burkholderia xenovorans, Pseudomonas mendocina, Rhodococcus jostii, Shigella flexneri, Shigella sonnei, Burkholderia sp. RASC, Burkholderia cepacia, Stenotrophomonas maltophilia, Photorhabdus luminescens, Pseudomonas resinovorans, Sphingomonas wittichii; source RHEA
FMNH2 => Flavin mononucleotide; enzyme: Bifunctional cytochrome P450/NADPH--P450 reductase 2; found in 8 microbes, among them Bacillus subtilis, Priestia megaterium, Bacillus cereus, Alternaria alternata, Aspergillus oryzae, Fusarium verticillioides, Fusarium oxysporum; source RHEA
Tetra-mu3-sulfido-tetrairon(2+) => Tetra-mu3-sulfido-tetrairon(1+); enzyme: 6-hydroxynicotinate reductase; found in 1 microbe, among them Eubacterium barkeri; source RHEA
Hydrogen Ion => NADP(+); enzyme: 3-oxoacyl-[acyl-carrier-protein] reductase MabA; found in 6 microbes, among them Mycobacterium avium, Mycobacterium bovis, Escherichia coli, Mycobacterium smegmatis, Mycobacterium tuberculosis; source RHEA
di-mu-Sulfido-diiron(2+) => Nitrite; enzyme: Assimilatory ferredoxin-dependent nitrite reductase; found in 3 microbes; source RHEA
NAD => Niacinamide; enzyme: NAD(+)--dinitrogen-reductase ADP-D-ribosyltransferase; found in 1 microbe, among them Rhodospirillum rubrum; source RHEA
NAD => Hydrogen Ion; enzyme: Trans-2-enoyl-CoA reductase [NADH]; found in 17 microbes, among them beijerinckii, Clostridium cellulolyticum, Brachyspira hyodysenteriae, Mycobacterium avium, Mycobacterium bovis, Mycobacterium smegmatis, Mycobacterium tuberculosis, Clostridium perfringens, Xanthomonas oryzae, Burkholderia mallei, Treponema denticola, acetobutylicum, Pseudomonas aeruginosa, Vibrio cholerae; source RHEA
Hydrogen Ion => NAD; enzyme: Enoyl-[acyl-carrier-protein] reductase [NADH]; found in 5 microbes, among them Mycobacterium avium, Mycobacterium bovis, Mycobacterium smegmatis, Mycobacterium tuberculosis; source RHEA
NADP(+) => Hydrogen Ion; enzyme: A-factor type gamma-butyrolactone 1'-reductase (1S-forming); found in 1 microbe; source RHEA
Hydrogen Ion => NADP(+); enzyme: A-factor type gamma-butyrolactone 1'-reductase (1S-forming); found in 1 microbe; source RHEA
diphosphate => Hydrogen Ion; enzyme: Carboxylic acid reductase; found in 2 microbes, among them Neurospora crassa; source RHEA
Hydrogen Ion => diphosphate; enzyme: Carboxylic acid reductase; found in 1 microbe, among them Neurospora crassa; source RHEA
L-Cystine => L-Cysteine; enzyme: Peptide methionine sulfoxide reductase MsrA; found in 309 microbes, among them marisnigri, Methanococcus maripaludis, Halobacterium salinarum, Methanothermobacter thermautotrophicus, Methanococcoides burtonii, Haloquadratum walsbyi, Methanospirillum hungatei, Natronomonas pharaonis, Sulfolobus acidocaldarius, Picrophilus torridus, Methanosarcina mazei, Methanosarcina acetivorans, Sulfolobus solfataricus, Listeria welshimeri, Arthrobacter sp. FB24, Mycobacterium ulcerans, Candidatus Ruthia magnifica, Yersinia enterocolitica, Mycobacterium bovis, Arthrobacter aurescens, Mycobacterium vanbaalenii, Mycobacterium sp. KMS, Campylobacter jejuni, Streptococcus pyogenes, Acinetobacter baumannii, Mycobacterium sp. JLS, Corynebacterium glutamicum, Polynucleobacter necessarius, Mycobacterium gilvum, Yersinia pestis, Enterobacter sp. 638, Salinispora tropica, mendocina, Clavibacter michiganensis, Candidatus Vesicomyosocius okutanii, Vibrio cholerae, Clostridium botulinum, Mycobacterium tuberculosis, Limosilactobacillus reuteri, Brucella ovis, Psychrobacter sp. PRwf-1, Nitratiruptor sp. SB155-2, Alkaliphilus metalliredigens, Ochrobactrum anthropi, pseudotuberculosis, Cronobacter sakazakii, amyloliquefaciens, Escherichia coli, Bacillus pumilus, Serratia proteamaculans, Azorhizobium caulinodans, Frankia sp. EAN1pec, Salinispora arenicola, Lachnoclostridium phytofermentans, Brucella canis, Salmonella enterica, Brucella suis, Pseudomonas putida, Xanthomonas campestris, Xylella fastidiosa, Methylobacterium sp. 4-46, Ureaplasma parvum, Streptomyces griseus, Mycobacterium marinum, Brucella abortus, Xanthomonas oryzae, Shigella boydii, tasmaniensis, Mycoplasma arthritidis, Streptococcus equi, Klebsiella pneumoniae, Ureaplasma urealyticum, Rhodospirillum centenum, Cyanothece sp. PCC 8801, Escherichia fergusonii, Pseudomonas aeruginosa, Listeria monocytogenes, Arthrobacter chlorophenolicus, Methylobacterium nodulans, Mycobacterium leprae, Streptococcus uberis, Nautilia profundicola, Brucella melitensis, Azotobacter vinelandii, Acidobacterium capsulatum, Corynebacterium kroppenstedtii5, Pectobacterium carotovorum, Helicobacter pylori, Pseudomonas fluorescens, Treponema pallidum, Staphylococcus aureus, Streptococcus pneumoniae, Shigella flexneri, Neisseria gonorrhoeae, Haemophilus influenzae, Mycoplasma genitalium, Bacillus subtilis, Synechocystis sp. PCC 6803, Mycoplasma pneumoniae, Enterococcus faecalis; source RHEA
L-Cysteine => L-Cystine; enzyme: Putative thioredoxin reductase; found in 59 microbes, among them Methanocaldococcus jannaschii, Mycolicibacterium smegmatis, Listeria monocytogenes, Aquifex aeolicus, Treponema pallidum, Chlamydia trachomatis, Escherichia coli, burnetii, Haemophilus influenzae, Mycobacterium leprae, Mycoplasma genitalium, Peptoclostridium acidaminophilum, Streptomyces coelicolor, Helicobacter pylori, Buchnera aphidicola, Staphylococcus aureus, Mycoplasma pneumoniae, Bacillus subtilis, Aliivibrio fischeri, Borreliella burgdorferi, Mycobacterium tuberculosis, Streptomyces clavuligerus, Rickettsia bellii, Rickettsia felis, Staphylococcus epidermidis, Rickettsia typhi, Listeria innocua, Rickettsia conorii, Mycoplasma pulmonis, Vibrio cholerae, Chlamydia muridarum, Ureaplasma parvum, Chlamydia pneumoniae, Rickettsia prowazekii, Trichophyton benhamiae, Saccharomyces cerevisiae, Penicillium chrysogenum, Neurospora crassa, Debaryomyces hansenii, Yarrowia lipolytica, Candida glabrata, Kluyveromyces lactis, Eremothecium gossypii, Pneumocystis carinii, Pneumocystis jirovecii, Schizosaccharomyces pombe; source RHEA
L-Cysteine => L-Cystine; enzyme: Thioredoxin reductase 1; found in 1 microbe, among them Saccharomyces cerevisiae; source RHEA